NF-kappa-B inhibitor alpha
KEGG ortholog K04734
Symbol: NFKBIA

Pathways
- cAMP signaling pathway (map04024)
- Chemokine signaling pathway (map04062)
- NF-kappa B signaling pathway (map04064)
- Apoptosis (map04210)
- Osteoclast differentiation (map04380)
- Cadherin signaling (map04519)
- Toll-like receptor signaling pathway (map04620)
- NOD-like receptor signaling pathway (map04621)
- RIG-I-like receptor signaling pathway (map04622)
- Cytosolic DNA-sensing pathway (map04623)
- Toll and Imd signaling pathway (map04624)
- C-type lectin receptor signaling pathway (map04625)
- IL-17 signaling pathway (map04657)
- Th1 and Th2 cell differentiation (map04658)
- Th17 cell differentiation (map04659)
- T cell receptor signaling pathway (map04660)
- B cell receptor signaling pathway (map04662)
- TNF signaling pathway (map04668)
- Neurotrophin signaling pathway (map04722)
- Adipocytokine signaling pathway (map04920)
- Relaxin signaling pathway (map04926)
- Insulin resistance (map04931)
- Alcoholic liver disease (map04936)
- Epithelial cell signaling in Helicobacter pylori infection (map05120)
- Pathogenic Escherichia coli infection (map05130)
- Shigellosis (map05131)
- Salmonella infection (map05132)
- Legionellosis (map05134)
- Yersinia infection (map05135)
- Leishmaniasis (map05140)
- Chagas disease (map05142)
- Toxoplasmosis (map05145)
- Hepatitis C (map05160)
- Hepatitis B (map05161)
- Measles (map05162)
- Human cytomegalovirus infection (map05163)
- Influenza A (map05164)
- Human T-cell leukemia virus 1 infection (map05166)
- Kaposi sarcoma-associated herpesvirus infection (map05167)
- Herpes simplex virus 1 infection (map05168)
- Epstein-Barr virus infection (map05169)
- Human immunodeficiency virus 1 infection (map05170)
- Coronavirus disease - COVID-19 (map05171)
- Pathways in cancer (map05200)
- Viral carcinogenesis (map05203)
- Chemical carcinogenesis - reactive oxygen species (map05208)
- Prostate cancer (map05215)
- Chronic myeloid leukemia (map05220)
- Small cell lung cancer (map05222)
- PD-L1 expression and PD-1 checkpoint pathway in cancer (map05235)
- Lipid and atherosclerosis (map05417)

Diseases
- Hodgkin lymphoma (H00007)
- Ectodermal dysplasia and immunodeficiency (H00095)

Functional classification
- KEGG Orthology (KO) > Brite Hierarchies > Protein families: genetic information processing > Transcription factors
- KEGG Orthology (KO) > Brite Hierarchies > Protein families: genetic information processing > Membrane trafficking
- Transcription factors > Eukaryotic type > beta-Scaffold factors with minor groove contacts > RHR (Rel homology region) Ankyrin only
- Membrane trafficking > Autophagy > Chaperone mediated autophagy (CMA) > Selective cargos

Genes in model organisms
- Homo sapiens (human): NFKBIA
- Mus musculus (house mouse): Nfkbia
- Drosophila melanogaster (fruit fly): cact
- Rattus norvegicus (rat): Nfkbia
- Danio rerio (zebrafish): nfkbiab, nfkbiaa

Cross-references
- GO: 0051059

References
- Spencer E et al. Signal-induced ubiquitination of IkappaBalpha by the F-box protein Slimb/beta-TrCP. Genes Dev 13:284-94 (1999) PMID:9990853
- Hatakeyama S et al. Ubiquitin-dependent degradation of IkappaBalpha is mediated by a ubiquitin ligase Skp1/Cul 1/F-box protein FWD1. Proc Natl Acad Sci U S A 96:3859-63 (1999) doi:10.1073/pnas.96.7.3859
- Haskill S et al. Characterization of an immediate-early gene induced in adherent monocytes that encodes I kappa B-like activity. Cell 65:1281-9 (1991) PMID:1829648
